Curated chemical-gene interactions, Comparative Toxicogenomics Database
Organism: organism not stated

The compound binds to protein:
- NTSR2 (PMID 21446649)

Compound: neurotensin NT79 (MeSH C547346)
